phycoerythrin-associated linker protein
KEGG ortholog K05382
Symbol: cpeS

## Pathways
  Photosynthesis - antenna proteins (map00196)
  Metabolic pathways (map01100)

## Functional classification
  KEGG Orthology (KO) > Brite Hierarchies > Protein families: metabolism > Photosynthesis proteins
  Photosynthesis proteins > Antenna proteins > Phycobilisome - Cyanobacteria, Red alga [OT] > Phycoerythrin (PE)
